EC 3.5.2.6: beta-lactamase (BRENDA) (part 5 of 44)
Reaction: A beta-lactam + H2O = a substituted beta-amino acid

Substrates and products:
- 3-(2-(N-methyl-2-phenylacetamido)acetoxy)benzoate is not a substrate; Enterobacter cloacae, Enterobacter cloacae P99 [Pelto 2008]
- O-(1-carboxy-1-alkyloxycarbonyl) hydroxamates are found to spontaneously decarboxylate in aqueous neutral buffer to form O-(2-hydroxyalkylcarbonyl) hydroxamates.While the former molecules do not react rapidly with serine beta-lactamases, the latter are quite good substrates of representative class A and C, but not D enzymes. The enzymes catalyze hydrolysis of these compounds to a mixture of the R-hydroxy acid and hydroxamate. Although both D- and L-R-hydroxy acid derivatives were substrates, the former are preferred; Enterobacter cloacae [Pelto 2010]
- VIM-2 has a broad substrate hydrolysis range, which includes penicillins, cephalosporins, cephamycins, oxacephamycins and carbapenems but not monobactams. Amongst the carbapenems, VIM-2 better hydrolyses meropenem than imipenem; Pseudomonas aeruginosa [Garcia-Saez 2008]
- a single amino acid difference at position 170 of the GES-1, GES-2, and GES-5 enzymes is responsible for the expansion of their substrate profile to include carbapenem antibiotics. The catalytic efficiency of the enzymes with carbapenems meropenem, ertapenem, and doripenem progressively increases 100fold from GES-1 to -5, mainly due to an increase in the rate of acylation. While acylation is rate limiting for GES-1 and GES-2 for all three carbapenems, acylation and deacylation are indistinguishable for GES-5. Only the core structure of the antibiotic interacts with the active site of the GES-2 beta-lactamase. The identical core structures of ertapenem, doripenem, and meropenem are likely responsible for the observed similarities in the kinetics with these carbapenems. The lack of a methyl group in the core structure of imipenem may provide a structural rationale for the increase in turnover of this carbapenem by the GES beta-lactamases; Pseudomonas aeruginosa [Stewart 2015]
- a single amino acid difference at position 170 of the GES-1, GES-2, and GES-5 enzymes is responsible for the expansion of their substrate profile to include carbapenem antibiotics. The catalytic efficiency of the enzymes with carbapenems meropenem, ertapenem, and doripenem progressively increases 100fold from GES-1 to -5, mainly due to an increase in the rate of acylation. While acylation is rate limiting for GES-1 and GES-2 for all three carbapenems, acylation and deacylation are indistinguishable for GES-5. The identical core structures of ertapenem, doripenem, and meropenem are likely responsible for the observed similarities in the kinetics with these carbapenems. The lack of a methyl group in the core structure of imipenem may provide a structural rationale for the increase in turnover of this carbapenem by the GES beta-lactamases; Pseudomonas aeruginosa [Stewart 2015]
- dicloxacillin, cefoxitin and imipenem behave as poor substrates; Kluyvera ascorbata, Kluyvera ascorbata 68 [Rodriguez 2007]
- does not hydrolyse aztreonam; Pseudomonas aeruginosa, Pseudomonas aeruginosa M5109 [Marchiaro 2007]
- does not interact with oxyimino-cephalosporins, imipenem, or aztreonam; Brachyspira pilosicoli, Brachyspira pilosicoli BM4442 [Meziane-Cherif 2008]
- does not use ceftazidime as a substrate; Mycolicibacterium fortuitum [Sauvage 2006]
- during the acylation reaction of carbapenems catalyzed by BlaC, the ring opening of the beta-lactam yields an initial DELTA2-pyrroline ring, which subsequently isomerizes to a DELTA1-pyrroline ring with stereospecific protonation at C3 to generate the final, stable acylated adduct; Mycobacterium tuberculosis, Mycobacterium tuberculosis H37Rv [Chow 2013]
- enzyme BlaC catalyzes the opening of the beta-lactam ring via nucleophilic attack by an active site serine residue (Ser70) to generate the acyl enzyme followed by hydrolysis of the ester bond to generate the inactive ring-opened product. Enzyme BlaC has an extremely broad spectrum of activity against penicillins and cephalosporins but weak activity against newer carbapenems. Carbapenems such as meropenem, doripenem, and ertapenem react with the enzyme to form enzyme-drug covalent complexes that are hydrolyzed extremely slowly; Mycobacterium tuberculosis, Mycobacterium tuberculosis H37Rv [Hazra 2014]
- enzyme EstSRT1 displays the broadest substrate specificity among family VIII carboxylesterases with beta-lactamase activity; uncultured bacterium [Cha 2016]
- enzyme FOX-4 possesses broad substrate specificity for beta-lactam hydrolysis, especially cephamycins; Escherichia coli [Papp-Wallace 2014]
- in vitro activity of 13 antimicrobial agents against 19 multidrug-resistant Klebsiella pneumoniae amikacin resistance isolates, overview; Klebsiella pneumoniae [Wei 2015]
- negligible hydrolysis of the cephalosporins cephaloridine, nitrocefin, cefoxitin, aztreonam; Aeromonas sobria, Aeromonas sobria AER14M [Yang 1996]
- no activity with aztreonam and imipenem; Mycolicibacterium smegmatis, Mycolicibacterium smegmatis ATCC 700084, Mycolicibacterium smegmatis mc(2)155 [Bansal 2017]
- no activity with piperacillin and aztreonam; Aliivibrio salmonicida [Kristiansen 2015]
- no activity with the thiono analogue of N-(phenylacetyl)thioglycylglycolic acid; Enterobacter cloacae, Enterobacter cloacae P99 [Curley 2000]
- no hydrolysis of aztreonam, meropenem, ceftazidime, cefoxitin, and cefotaxime; Klebsiella pneumoniae, Klebsiella pneumoniae 2873 [Kontou 2007]
- no hydrolysis of ceftazidime, cefepime, moxalactam, tazobactam, and aztreonam; Chryseobacterium indologenes [Perilli 2006]
- no hydrolysis of imipenem and aztreonam is detected; Aeromonas enteropelogenes [De Luca 2010]
- no hydrolysis of oxacillin, ceftazidime, cefotaxime, and cefoxitin; Achromobacter xylosoxidans [Doi 2008]
- oxyimino-cephalosporin substrates, interaction and binding structure, modeling, overview; Salmonella enterica [Ruggiero 2014]
- purified enzyme NDM-7 exhibits broad-spectrum enzyme activities with low Km and high kcat values hydrolysing all beta-lactam substrates tested; Klebsiella pneumoniae, Klebsiella pneumoniae NDM-7 [Kumar 2019]
- screening for MBL and ESBL variants using different test methods, overview; Pseudomonas aeruginosa [Samuelsen 2008a]
- substituted aryl malonamates are substrates of class A and class C beta-lactamases, and of soluble DD-peptidases; Enterobacter cloacae [Adediran 2010]
- the carbapenems doripenem and ertapenem are slow substrates that acylate the enzyme but are only slowly deacylated and can therefore act also as potent inhibitors of BlaC; Mycobacterium tuberculosis, Mycobacterium tuberculosis H37Rv [Tremblay 2010]
- the recombinant enzyme shows broad substrate specificity with higher catalytic activities with penicillins and carbapenems than with cephalosporins. Poor activity with ceftazidime and cefepime; Pseudomonas otitidis [Borgianni 2015]
- the substituted lactamases Cu-L1 and ZnNi-L1 hydrolyze cephalosporins and carbapenems, but not penicillins, suggesting that the Zn2+-site modulates substrate preference in mbetal L1; Escherichia coli [Hu 2009a]
- ticarcillin and cefuroxime are weakly recognized by the enzyme, while cefotaxime, ceftazidime, and cefepime are not hydrolyzed; Fusobacterium nucleatum [Voha 2006]
- (5R,6E)-6-[(4H,6H-pyrazolo[1,5-c][1,3]thiazol-2-yl)methylidene]-4-thia-1-azabicyclo[3.2.0]hept-2-en-7-one + H2O -> (2E)-2-[(2R)-2,3-dihydro-1,3-thiazol-2-yl]-3-(4H,6H-pyrazolo[1,5-c][1,3]thiazol-2-yl)prop-2-enoic acid; Acinetobacter baumannii [Che 2014]
- (5R,6Z)-6-[(1,6,7,8a-tetrahydro-5H-imidazo[2,1-b][1,3]oxazin-2-yl)methylidene]-4-thia-1-azabicyclo[3.2.0]hept-2-en-7-one + H2O -> (2Z)-2-[(2R)-2,3-dihydro-1,3-thiazol-2-yl]-3-(1,6,7,8a-tetrahydro-5H-imidazo[2,1-b][1,3]oxazin-2-yl)prop-2-enoic acid; Acinetobacter baumannii [Che 2014]
- (6R,7R)-3-[(acetyloxy)methyl]-7-(formylamino)-8-oxo-5-thia-1-azabicyclo[4.2.0]oct-2-ene-2-carboxylate + H2O -> (2R)-5-[(acetyloxy)methyl]-2-[(R)-carboxy(formylamino)methyl]-3,6-dihydro-2H-1,3-thiazine-4-carboxylate; Escherichia coli, Enterobacter cloacae [Ganta 2009]
- (6R,7R)-3-[(acetyloxy)methyl]-7-(hydroxyamino)-8-oxo-5-thia-1-azabicyclo[4.2.0]oct-2-ene-2-carboxylate + H2O -> (2R)-5-[(acetyloxy)methyl]-2-[(R)-carboxy(hydroxyamino)methyl]-3,6-dihydro-2H-1,3-thiazine-4-carboxylate; Enterobacter cloacae [Ganta 2009]
- (6R,7R)-3-[(acetyloxy)methyl]-7-[formyl(hydroxy)amino]-8-oxo-5-thia-1-azabicyclo[4.2.0]oct-2-ene-2-carboxylate + H2O -> (2R)-5-[(acetyloxy)methyl]-2-[(R)-carboxy[formyl(hydroxy)amino]methyl]-3,6-dihydro-2H-1,3-thiazine-4-carboxylate; Enterobacter cloacae [Ganta 2009]
- (6R,7R)-3-[(acetyloxy)methyl]-7-[hydroxy(phenylacetyl)amino]-8-oxo-5-thia-1-azabicyclo[4.2.0]oct-2-ene-2-carboxylate + H2O -> (2R)-5-[(acetyloxy)methyl]-2-[(R)-carboxy[hydroxy(phenylacetyl)amino]methyl]-3,6-dihydro-2H-1,3-thiazine-4-carboxylate; Escherichia coli, Enterobacter cloacae [Ganta 2009]
- (6R,7R)-3-[(acetyloxy)methyl]-7-amino-8-oxo-5-thia-1-azabicyclo[4.2.0]oct-2-ene-2-carboxylate + H2O -> (2R)-5-[(acetyloxy)methyl]-2-[(R)-amino(carboxy)methyl]-3,6-dihydro-2H-1,3-thiazine-4-carboxylate; Enterobacter cloacae [Ganta 2009]
- (6R,7R)-3-[(acetyloxy)methyl]-8-oxo-7-[(thiophen-2-ylacetyl)amino]-5-thia-1-azabicyclo[4.2.0]oct-2-ene-2-carboxylate + H2O -> (2R)-5-[(acetyloxy)methyl]-2-[(R)-carboxy[(thiophen-2-ylacetyl)amino]methyl]-3,6-dihydro-2H-1,3-thiazine-4-carboxylate; Escherichia coli, Enterobacter cloacae [Ganta 2009]
- (6R,7S)-3-[(3-carboxy-4-nitro-phenyl)sulfanylmethyl]-8-oxo-7-[(2-thiophen-2-ylacetyl)amino]-5-thia-1-azabicyclo-[4.2.0]-oct-2-ene-2-carboxylic acid + H2O -> ?; Escherichia coli [Leonard 2008]
- (6R,7Z)-3-[(acetyloxy)methyl]-7-(hydroxyimino)-8-oxo-5-thia-1-azabicyclo[4.2.0]oct-2-ene-2-carboxylate + H2O -> (2R)-5-[(acetyloxy)methyl]-2-[(Z)-carboxy(hydroxyimino)methyl]-3,6-dihydro-2H-1,3-thiazine-4-carboxylate; Enterobacter cloacae [Ganta 2009]
- (6R,7Z)-7-(hydroxyimino)-3-methyl-8-oxo-5-thia-1-azabicyclo[4.2.0]oct-2-ene-2-carboxylate 5,5-dioxide + H2O -> (2R)-2-[(Z)-carboxy(hydroxyimino)methyl]-5-methyl-3,6-dihydro-2H-1,3-thiazine-4-carboxylate 1,1-dioxide; Enterobacter cloacae [Ganta 2009]
- (7R)-7-(benzyloxycarbonylamino)-3-methyl-8-oxo-5-thia-1-azabicyclo[4.2.0]oct-2-ene-2-carboxylate + H2O -> 2-[(R)-{[(benzyloxy)carbonyl]amino}(carboxy)methyl]-5-methyl-3,6-dihydro-2H-1,3-thiazine-4-carboxylate; Enterobacter cloacae, Enterobacter cloacae P99 [Pelto 2008]
- (7S)-7-(benzyloxycarbonylamino)-3-methyl-8-thioxo-5-thia-1-azabicyclo[4.2.0]oct-2-ene-2-carboxylate + H2O -> 2-[(S)-{[(benzyloxy)carbonyl]amino}(carboxy)methyl]-5-methyl-3,6-dihydro-2H-1,3-thiazine-4-carboxylate (is 1000000times poorer (kcat and kcat/Km) as a substrate than (7R)-7-(benzyloxycarbonylamino)-3-methyl-8-oxo-5-thia-1-azabicyclo[4.2.0]oct-2-ene-2-carboxylate); Enterobacter cloacae, Enterobacter cloacae P99 [Pelto 2008]
- 2-(2-(2-phenylacetamido)acetoxy)acetate + H2O -> ?; Enterobacter cloacae, Enterobacter cloacae P99 [Pelto 2008]
- 2-(2-(2-phenylacetamido)ethanethioyloxy)acetate + H2O -> ? (2-(2-(2-phenylacetamido)ethanethioyloxy)acetate is much poorer a substrate than 2-(2-(2-phenylacetamido)acetoxy)acetate); Enterobacter cloacae [Pelto 2008]
- 2-azabicyclo[2.2.1]hept-5-en-3-one + H2O -> (+)-2-azabicyclo[2.2.1]hept-5-en-3-one + (-)-4-amino-cyclopent-2-enecarboxylic acid; Microbacterium sp. [Taylor 1997]
- 2-azabicyclo[2.2.1]hept-5-en-3-one + H2O -> (-)-2-azabicyclo[2.2.1]hept-5-en-3-one + (+)-4-amino-cyclopent-2-enecarboxylic acid; Ralstonia solanacearum [Taylor 1990]
- 3-(2-(2-phenylacetamido)acetoxy)benzoate + H2O -> ?; Enterobacter cloacae [Pelto 2008]
- 3-([3-[benzyl(methyl)amino]-3-oxopropanoyl]oxy)benzoic acid + H2O -> ?; Enterobacter cloacae [Adediran 2010]
- 3-([3-dibenzylamino-3-oxopropanoyl]oxy)benzoic acid + H2O -> ?; Enterobacter cloacae [Adediran 2010]
- 3-([[(2R)-3-(benzylamino)-2-methoxy-3-oxopropanoyl]oxy]methyl)benzoic acid + H2O -> ?; Enterobacter cloacae [Adediran 2010]
- 3-([[(2R)-3-(benzylamino)-2-methyl-3-oxopropanoyl]oxy]methyl)benzoic acid + H2O -> ?; Enterobacter cloacae [Adediran 2010]
- 3-([[(2S)-3-(benzylamino)-2-methoxy-3-oxopropanoyl]oxy]methyl)benzoic acid + H2O -> ?; Enterobacter cloacae [Adediran 2010]
- 3-([[(2S)-3-(benzylamino)-2-methyl-3-oxopropanoyl]oxy]methyl)benzoic acid + H2O -> ?; Enterobacter cloacae [Adediran 2010]
- 3-([[2-benzyl-3-oxo-3-(benzylamino)propanoyl]oxy]methyl)benzoic acid + H2O -> ?; Enterobacter cloacae [Adediran 2010]
- 3-([N-(phenylacetyl)glycyl]oxy)benzoic acid + H2O -> ?; Enterobacter cloacae [Kumar 2004]
- 3-([N-[(2Z)-2-(2-amino-1,3-thiazol-4-yl)-2-(methoxyimino)acetyl]glycyl]oxy)benzoic acid + H2O -> ? (GC1 beta-lactamase); Enterobacter cloacae [Kumar 2004]
- 3-([N-[(2Z)-2-(2-amino-1,3-thiazol-4-yl)-2-(methoxyimino)acetyl]glycyl]oxy)benzoic acid + H2O -> ? (P99 beta-lactamase); Enterobacter cloacae [Kumar 2004]
- 3-[2-(2-aminothiazol-4-yl)2-(Z)-methoxyiminoacetylglycyl]oxybenzoic acid + H2O -> ?; Enterobacter cloacae [Kumar 2004]
- 3-[[(2S)-2-hydroxy-3-phenylpropanoyl]oxy]benzoic acid + H2O -> ?; Enterobacter cloacae [Pelto 2010]
- 3-nitrophenyl (2S)-2-hydroxy-3-phenylpropanoate + H2O -> ?; Enterobacter cloacae [Pelto 2010]
- 4beta-methoxy-trinem + H2O -> (1R,4R,7aS)-1-[(2R)-1-carboxy-2-hydroxypropyl]-4-methoxy-2,4,5,6,7,7a-hexahydro-1H-isoindole-3-carboxylic acid; Enterobacter cloacae, Enterobacter cloacae P99 [Fenollar-Ferrer 2008]
- 6-aminopenicillanic acid + H2O -> (2R,4S)-2-[amino(carboxy)methyl]-5,5-dimethyl-1,3-thiazolidine-4-carboxylic acid; Bacillus cereus, Bacillus licheniformis, Bacillus licheniformis 749/C, Bacillus licheniformis 6346/C, Escherichia coli, Escherichia coli JM101 [Klemes 1979, Thatcher 1975a, Thatcher 1975b, Viadiu 1995]
- 6-beta-iodopenicillanate + H2O -> (2R,4S)-2-[(R)-carboxy(iodo)methyl]-5,5-dimethyl-1,3-thiazolidine-4-carboxylate; Elizabethkingia meningoseptica [Rossolini 1998]
- 7-(thienyl-2-acetamido)-3-[2-(4-N,N-dimethylaminophenylazo)pyridinium-methyl]-3-cephem-4-carboxylic acid + H2O -> (2R)-2-[(R)-carboxy{(E)-[1-hydroxy-2-(thiophen-2-yl)ethylidene]amino}methyl]-5-{[(2E)-2-{[4-(dimethyliminio)cyclohexa-2,5-dien-1-ylidene]hydrazinylidene}pyridin-1(2H)-yl]methyl}-3,6-dihydro-2H-1,3-thiazine-4-carboxylate; Escherichia coli [Lin 1998]
- 7-(thienyl-2-acetamido)-3-[2-(4-N,N-dimethylaminophenylazo)pyridinium-methyl]-3-cephem-4-carboxylic acid + H2O -> (2R)-2-[(R)-carboxy{(E)-[1-hydroxy-2-(thiophen-2-yl)ethylidene]amino}methyl]-5-{[(2E)-2-{[4-(dimethyliminio)cyclohexa-2,5-dien-1-ylidene]hydrazinylidene}pyridin-1(2H)-yl]methyl}-3,6-dihydro-2H-1,3-thiazine-4-carboxylate (chromophoric substrate); Enterobacter cloacae, Enterobacter cloacae P99 [Curley 2000]
- 7-(thienyl-2-acetamido)-3-[2-(4-N,N-dimethylaminophenylazo)pyridinium-methyl]-3-cephem-4-carboxylic acid + H2O -> (2R)-2-[(R)-carboxy{(E)-[1-hydroxy-2-(thiophen-2-yl)ethylidene]amino}methyl]-5-{[(2E)-2-{[4-(dimethyliminio)cyclohexa-2,5-dien-1-ylidene]hydrazinylidene}pyridin-1(2H)-yl]methyl}-3,6-dihydro-2H-1,3-thiazine-4-carboxylate (i.e. PADAC); Bacillus licheniformis [Ellerby 1990]
- 7-beta-formamidoyl-7-alpha-methoxycephalosporanic acid + H2O -> (2R)-5-[(acetyloxy)methyl]-2-{(S)-carboxy[(E)-(hydroxymethylidene)amino]methoxymethyl}-3,6-dihydro-2H-1,3-thiazine-4-carboxylic acid; Bacillus licheniformis [Fonze 2002]
- 7alpha-aminocephalosporanic acid + H2O -> (2R)-5-[(acetyloxy)methyl]-2-[(S)-amino(carboxy)methyl]-3,6-dihydro-2H-1,3-thiazine-4-carboxylic acid; Enterobacter cloacae, Enterobacter cloacae P99 [Perumal 2008]
- 7beta-[(thien-2-yl)acetamido]-3-[(4-nitro-3-carboxyphenylthio)methyl]-3-cephem-4-carboxylic acid + H2O -> (2R)-2-[(R)-carboxy{(E)-[1-hydroxy-2-(thiophen-2-yl)ethylidene]amino}methyl]-5-{[(3-carboxy-4-nitrophenyl)sulfanyl]methyl}-3,6-dihydro-2H-1,3-thiazine-4-carboxylic acid; Escherichia coli [Perumal 2006]
- 7beta-aminocephalosporanic acid + H2O -> (2R)-5-[(acetyloxy)methyl]-2-[(R)-amino(carboxy)methyl]-3,6-dihydro-2H-1,3-thiazine-4-carboxylic acid; Enterobacter cloacae, Enterobacter cloacae P99 [Perumal 2006, Perumal 2008]
- a penicillin + H2O -> a penicilloic acid; Pseudomonas aeruginosa, Pseudomonas aeruginosa Dalgleish, Pseudomonas aeruginosa PU21 R151, Pseudomonas aeruginosa PU21 RPL11, Escherichia coli, Escherichia coli JM109, Bacillus licheniformis, Enterobacter cloacae, Serratia fonticola, Serratia fonticola UTAD54, Yersinia frederiksenii, Yersinia intermedia, Yersinia frederiksenii C-115, Yersinia intermedia C-702, Pseudomonas putida [Matthew 1978, Matthew 1977, Trehan 2001, Fonze 2002, Castanheira 2004, Gacar 2005, Fonseca 2007, Mittal 2007, Koh 2008]
- amoxicillin + H2O -> (2R,4S)-2-[(R)-[[(2R)-2-amino-2-(4-hydroxyphenyl)acetyl]amino](carboxy)methyl]-5,5-dimethyl-1,3-thiazolidine-4-carboxylic acid; Serratia fonticola, Serratia fonticola CUV, Enterobacter cloacae, Enterobacter cloacae NOR-1, Escherichia coli, Escherichia coli PEY, Moraxella catarrhalis, Pseudomonas luteola, Acinetobacter bereziniae, Mycolicibacterium smegmatis, Mycolicibacterium smegmatis ATCC 700084, Mycolicibacterium smegmatis mc(2)155 [Peduzzi 1997, Mariotte-Boyer 1996, Brun 1994, Eliasson 1992, Doublet 2010, Bonnin 2012, Bansal 2017]
- amoxicillin + H2O -> (2R,4S)-2-[(R)-[[(2R)-2-amino-2-(4-hydroxyphenyl)acetyl]amino](carboxy)methyl]-5,5-dimethyl-1,3-thiazolidine-4-carboxylic acid (beta-lactamase A); Cupriavidus necator [Sebo 1987]
- amoxicillin + H2O -> (2R,4S)-2-[(R)-{[(2R)-2-amino-2-(4-hydroxyphenyl)acetyl]amino}(carboxy)methyl]-5,5-dimethyl-1,3-thiazolidine-4-carboxylic acid; Pseudomonas aeruginosa, Citrobacter koseri, Shewanella livingstonensis, Shewanella frigidimarina, Alkalihalobacillus clausii, Mycobacterium tuberculosis, Klebsiella pneumoniae [Poirel 2005a, Petrella 2006, Poirel 2005b, Girlich 2007, Hugonnet 2007, Mendonca 2008]
- ampicilin + H2O -> (2R,4S)-2-[(R)-[[(2R)-2-amino-2-phenylacetyl]amino](carboxy)methyl]-5,5-dimethyl-1,3-thiazolidine-4-carboxylic acid; Klebsiella pneumoniae [Kumar 2018]

References:
[Sebo 1987] Sebo, P.; Stastna, J. Identification of an inducible penicillinase of the lithoautotrophic hydrogen-oxidizing bacterium Alcaligenes eutrophus (1987), Folia Microbiol. (Praha), 32, 376-381.
[Klemes 1979] Klemes, Y.; Citri, N. Preparation and properties of an immobilized derivative of penicillinase (1979), Biotechnol. Bioeng., 21, 897-905.
[Matthew 1978] Matthew, M. Properies of the beta-lactamase specified by the Pseudomonas plasmid R151 (1978), FEMS Microbiol. Lett., 4, 241-244.
[Matthew 1977] Matthew, M.; Sykes, R.B. Properties of the beta-lactamase specified by the Pseudomonas plasmid RPL11 (1977), J. Bacteriol., 132, 341-345.
[Thatcher 1975a] Thatcher, D.R. beta-Lactamase (Bacillus licheniformis) (1975), Methods Enzymol., 43, 652-664.
[Thatcher 1975b] Thatcher, D.R. beta-Lactamase (Bacillus cereus) (1975), Methods Enzymol., 43, 640-652.
[Lin 1998] Lin, S.; Thomas, M.; Shlaes, D.M.; Rudin, S.D.; Knox, J.R.; Anderson, V.; Bonomo, R.A. Kinetic analysis of an inhibitor-resistant variant of the OHIO-1 beta-lactamase, an SHV-family class A enzyme (1998), Biochem. J., 333, 395-400.
[Rossolini 1998] Rossolini, G.M.; Franceschini, N.; Riccio, M.L.; Mercuri, P.S.; Perilli, M.; Galleni, M.; Frere, J.M.; Amicosante,G. Characterisation and sequence of the Chryseobacterium (flavobacterium) meningosepticum carbapenemase: a new molecular class B beta-lactamase showing a broad substrate profile (1998), Biochem. J., 332, 145-152.
[Peduzzi 1997] Peduzzi, J.; Farzaneh, S.; Reynaud, A.; Barthelemy, M.; Labia, R. Characterization and amino acid sequence analysis of a new oxyimino cephalosporin-hydrolysing class A beta-lactamase from Serratia fonticolc CUV (1997), Biochim. Biophys. Acta, 1341, 58-70.
[Mariotte-Boyer 1996] Mariotte-Boyer, S.; Nicolas-Chanoine, M.H.; Labia, R. A kinetic study of NMC-A beta-lactamase, an Ambler class A carbapenemase also hydrolysing cephamycins (1996), FEMS Microbiol. Lett., 143, 29-33.
[Yang 1996] Yang, A.; Bush, K. Biochemical characterization of the carbapenem-hydrolyzing beta-lactamse AsbM1 from Aeromonas sobria AER 14M; a member of a novel subgroup of metallo-beta-lactamases (1996), FEMS Microbiol. Lett., 137, 193-200.
[Viadiu 1995] Viadiu, H.; Osuna, J.; Fink, A.L.; Soberon, X. A new TEM beta-lactamase double mutant with broadened specificity reveals substrate-dependent functional interactions (1995), J. Biol. Chem., 270, 781-787.
[Brun 1994] Brun, T.; Peduzzi, J.; Canica, M.M.; Gerard, P.; Nevot, P.; Barthelemy, M.; Labia, R. Characterization and amino acid sequence of IRT-4, a novel TEM-type enzyme with a decreased susceptibility to beta-lactamase inhibitors (1994), FEMS Microbiol. Lett., 120, 111-118.
[Eliasson 1992] Eliasson, I.; Kamme, C.; Vang, M.; Waley, S.G. Characterization of cell-bound papain-soluble beta-lactamases in BRO-1 and BRO-2 producing strains of Moraxella (Branhamella) catarrhalis and Moraxella nonliquefaciens (1992), Eur. J. Clin. Microbiol. Infect. Dis., 11, 313-321.
[Ellerby 1990] Ellerby, L.M.; Escobar, W.A.; Fink, A.L.; Mitchinson, C.; Wells, J.A. The role of lysine-234 in beta-lactamase catalysis probed by site directed mutagenesis (1990), Biochemistry, 29, 5797-5806.
[Trehan 2001] Trehan, I.; Beadle, B.M.; Shoichet, B.K. Inhibition of AmpC beta-lactamase through a destabilizing interaction in the active site (2001), Biochemistry, 40, 7992-7999.
[Fonze 2002] Fonze, E.; Vanhove, M.; Dive, G.; Sauvage, E.; Frere, J.M.; Charlier, P. Crystal structures of the Bacillus licheniformis BS3 class A beta-lactamase and of the acyl-enzyme adduct formed with cefoxitin (2002), Biochemistry, 41, 1877-1885.
[Kumar 2004] Kumar, S.; Adediran, S.A.; Nukaga, M.; Pratt, R.F. Kinetics of turnover of cefotaxime by the Enterobacter cloacae P99 and GCl beta-lactamases: two free enzyme forms of the P99 beta-lactamase detected by a combination of pre- and post-steady state kinetics (2004), Biochemistry, 43, 2664-2672.
[Curley 2000] Curley, K.; Pratt, R.F. The oxyanion hole in serine beta-lactamase catalysis: interactions of thiono substrates with the active site (2000), Bioorg. Chem., 28, 338-356.
[Taylor 1997] Taylor, S.C. Development of an immobilised lactamase resolution process for the (+)-gamma-lactam and the ring-opened (-)-amino acid (1997), Chirality Ind., 2, 187-188.
[Taylor 1990] Taylor, S.J.C.; Sutherland, A.G.; Lee, C.; Wisdom, R.; Thomas, S.; Roberts, S.M.; Evans, C. Chemoenzymatic synthesis of (-)carbovir utilizing a whole cell catalyzed resolution of a 2-azabicyclo[2.2.1]hept-5-en-3-one (1990), J. Chem. Soc. Chem. Commun., 1990, 1120-1121.
[Castanheira 2004] Castanheira, M.; Toleman, M.A.; Jones, R.N.; Schmidt, F.J.; Walsh, T.R. Molecular characterization of a beta-lactamase gene, blaGIM-1, encoding a new subclass of metallo-beta-lactamase (2004), Antimicrob. Agents Chemother., 48, 4654-4661.
[Poirel 2005a] Poirel, L.; Brinas, L.; Verlinde, A.; Ide, L.; Nordmann, P. BEL-1, a novel clavulanic acid-inhibited extended-spectrum beta-lactamase, and the class 1 integron In120 in Pseudomonas aeruginosa (2005), Antimicrob. Agents Chemother., 49, 3743-3748.
[Gacar 2005] Gacar, G.G.; Midilli, K.; Kolayli, F.; Ergen, K.; Gundes, S.; Hosoglu, S.; Karadenizli, A.; Vahaboglu, H. Genetic and enzymatic properties of metallo-beta-lactamase VIM-5 from a clinical isolate of Enterobacter cloacae (2005), Antimicrob. Agents Chemother., 49, 4400-4403.
[Sauvage 2006] Sauvage, E.; Fonze, E.; Quinting, B.; Galleni, M.; Frere, J.M.; Charlier, P. Crystal structure of the Mycobacterium fortuitum class A beta-lactamase: structural basis for broad substrate specificity (2006), Antimicrob. Agents Chemother., 50, 2516-2521.
[Voha 2006] Voha, C.; Docquier, J.D.; Rossolini, G.M.; Fosse, T. Genetic and biochemical characterization of FUS-1 (OXA-85), a narrow-spectrum class D beta-lactamase from Fusobacterium nucleatum subsp. polymorphum (2006), Antimicrob. Agents Chemother., 50, 2673-2679.
[Petrella 2006] Petrella, S.; Renard, M.; Ziental-Gelus, N.; Clermont, D.; Jarlier, V.; Sougakoff, W. Characterization of the chromosomal class A beta-lactamase CKO from Citrobacter koseri (2006), FEMS Microbiol. Lett., 254, 285-292.
[Poirel 2005b] Poirel, L.; Heritier, C.; Nordmann, P. Genetic and biochemical characterization of the chromosome-encoded class B beta-lactamases from Shewanella livingstonensis (SLB-1) and Shewanella frigidimarina (SFB-1) (2005), J. Antimicrob. Chemother., 55, 680-685.
[Perumal 2006] Perumal, S.K.; Pratt, R.F. Synthesis and evaluation of ketophosph(on)ates as beta-lactamase inhibitors (2006), J. Org. Chem., 71, 4778-4785.
[Perilli 2006] Perilli, M.; Caporale, B.; Celenza, G.; Pellegrini, C.; Docquier, J.D.; Mezzatesta, M.; Rossolini, G.M.; Stefani, S.; Amicosante, G. Identification and characterization of a new metallo-beta-lactamase, IND-5, from a clinical isolate of Chryseobacterium indologenes (2006), Antimicrob. Agents Chemother., 51, 2988-2990.
[Girlich 2007] Girlich, D. ; Leclercq, R. ; Naas, T.; Nordmanni, P. Molecular and biochemical characterization of the chromosome-encoded class A beta-lactamase BCL-1 from Bacillus clausii (2007), Antimicrob. Agents Chemother., 51, 4009-4014.
[Fonseca 2007] Fonseca, F.; Sarmento, A.C.; Henriques, I.; Samyn, B.; van Beeumen, J.; Domingues,P.; Domingues, M.R.; Saavedra, M.J.; and Correia, A. Biochemical characterization of SFC-1, a class A carbapenem-hydrolyzing beta-lactamase (2007), Antimicrob. Agents Chemother., 51, 4512-4514.
[Meziane-Cherif 2008] Meziane-Cherif, D.; Lambert, T.; Dupechez, M.; Courvalin, P.; Galimand, M. Genetic and biochemical characterization of OXA-63, a new class D beta lactamase from Brachyspira pilosicoli BM4442 (2008), Antimicrob. Agents Chemother., 52, 1264-1268.
[Doi 2008] Doi, Y.; Poirel, L.; Paterson, D.L.; Nordmann, P. Characterization of a naturally occurring class D beta-lactamase from Achromobacter xylosoxidans (2008), Antimicrob. Agents Chemother., 52, 1952-1956.
[Marchiaro 2007] Marchiaro, P.; Tomatis, P.E.; Mussi, M.A.; Pasteran, F.; Viale, A.M; Limansky, A.S.; Vila, A.J. Biochemical characterization of metallo-beta-lactamase VIM-11 from a Pseudomonas aeruginosa clinical strain (2007), Antimicrob. Agents Chemother., 52, 2250-2252.
[Hugonnet 2007] Hugonnet, J.E.; Blanchard, J.S. Irreversible inhibition of the Mycobacterium tuberculosis beta-lactamase by clavulanate (2007), Biochemistry, 46, 11998-12004.
[Kontou 2007] Kontou, M.; Pournaras, S.; Kristo, I.; Ikonomidis, A.; Maniatis, A.N.; Stathopoulos, C. Molecular cloning and biochemical characterization of VIM-12, a novel hybrid VIM-1/VIM-2 metallo-beta-lactamase from a Klebsiella pneumoniae clinical isolate, reveal atypical substrate specificity (2007), Biochemistry, 46, 13170-13178.
[Mittal 2007] Mittal, S.; Mallik, S.; Sharma, S.;Virdi, J.S. Characteristics of beta-lactamases and their genes (blaA and blaB) in Yersinia intermedia and Y. frederiksenii (2007), BMC Microbiol., 7, 25.
[Rodriguez 2007] Rodriguez, M.M.; Power, P.; Bauvois, C.; Di Conza, J.; Ayala, J.A.; Galleni, M.; Gutkind, G. Characterisation of KLUA-9, a beta-lactamase from extended-spectrum cephalosporin-susceptible Kluyvera ascorbata, and genetic organisation of blaKLUA-9 (2007), Int. J. Antimicrob. Agents, 29, 332-337.
[Koh 2008] Koh, T.H.; Yamaguchi, K.; Ishii, Y. Characterisation of the metallo-beta-lactamase VIM-6 and its genetic support (2008), Int. J. Antimicrob. Agents, 32, 446-449.
[Samuelsen 2008a] Samuelsen, O.; Buar๘, L.; Giske, C.G.; Simonsen, G.S.; Aasnaes, B.; Sundsfjord, A. Evaluation of phenotypic tests for the detection of metallo-beta-lactamase-producing Pseudomonas aeruginosa in a low prevalence country (2008), J. Antimicrob. Chemother., 61, 827-830.
[Garcia-Saez 2008] Garcia-Saez, I.; Docquier, J.D.; Rossolini, G.M.; Dideberg, O. The three-dimensional structure of VIM-2, a Zn-beta-lactamase from Pseudomonas aeruginosa in its reduced and oxidised form (2008), J. Mol. Biol., 375, 604-611.
[Mendonca 2008] Mendonca, N.; Manageiro, V.; Bonnet, R.; Canica, M. Biochemical characterization of SHV-55, an extended-spectrum class a beta -lactamase from Klebsiella pneumoniae (2008), Antimicrob. Agents Chemother., 52, 1897-1898.
[Leonard 2008] Leonard, D.A.; Hujer, A.M.; Smith, B.A.; Schneider, K.D.; Bethel, C.R.; Hujer, K.M.; Bonomo, R.A. The role of OXA-1 beta -lactamase Asp66 in the stabilization of the active-site carbamate group and in substrate turnover (2008), Biochem. J., 410, 455-462.
[Pelto 2008] Pelto, R.B.; Pratt, R.F. Kinetics and mechanism of inhibition of a serine beta -lactamase by O-aryloxycarbonyl hydroxamates (2008), Biochemistry, 47, 12037-12046.
[Hu 2009a] Hu, Z.; Spadafora, L.J.; Hajdin, C.E.; Bennett, B.; Crowder, M.W. Structure and mechanism of copper- and nickel-substituted analogues of metallo-beta -lactamase L1 (2009), Biochemistry, 48, 2981-2989.
[Perumal 2008] Perumal, S.K.; Adediran, S.A.; Pratt, R.F. beta -Ketophosphonates as beta -lactamase inhibitors: Intramolecular cooperativity between the hydrophobic subsites of a class D beta -lactamase (2008), Bioorg. Med. Chem., 16, 6987-6994.
[Fenollar-Ferrer 2008] Fenollar-Ferrer, C.; Frau, J.; Donoso, J.; Munoz, F. Evolution of class C beta -lactamases: factors influencing their hydrolysis and recognition mechanisms (2008), Theor. Chem. Acc., 121, 209-218.
[De Luca 2010] De Luca, F.; Giraud-Morin, C.; Rossolini, G.M.; Docquier, J.D.; Fosse, T. Genetic and biochemical characterization of TRU-1, the endogenous class C beta-lactamase from Aeromonas enteropelogenes (2010), Antimicrob. Agents Chemother., 54, 1547-1554.
[Doublet 2010] Doublet, B.; Robin, F.; Casin, I.; Fabre, L.; Le Fleche, A.; Bonnet, R.; Weill, F.X. Molecular and biochemical characterization of the natural chromosome-encoded class A beta-lactamase from Pseudomonas luteola (2010), Antimicrob. Agents Chemother., 54, 45-51.
[Tremblay 2010] Tremblay, L.W.; Fan, F.; Blanchard, J.S. Biochemical and structural characterization of Mycobacterium tuberculosis beta-lactamase with the carbapenems ertapenem and doripenem (2010), Biochemistry, 49, 3766-3773.
[Ganta 2009] Ganta, S.R.; Perumal, S.; Pagadala, S.R.; Samuelsen, O.; Spencer, J.; Pratt, R.F.; Buynak, J.D. Approaches to the simultaneous inactivation of metallo- and serine-beta-lactamases (2009), Bioorg. Med. Chem. Lett., 19, 1618-1622.
[Bonnin 2012] Bonnin, R.A.; Ocampo-Sosa, A.A.; Poirel, L.; Guet-Revillet, H.; Nordmann, P. Biochemical and genetic characterization of carbapenem-hydrolyzing beta-lactamase OXA-229 from Acinetobacter bereziniae (2012), Antimicrob. Agents Chemother., 56, 3923-3927.
[Pelto 2010] Pelto, R.B.; Pratt, R.F. Serendipitous discovery of alpha-hydroxyalkyl esters as beta-lactamase substrates (2010), Biochemistry, 49, 10496-10506.
[Adediran 2010] Adediran, S.; Cabaret, D.; Lohier, J.; Wakselman, M.; Pratt, R. Substituted aryl malonamates as new serine beta-lactamase substrates: structure-activity studies (2010), Bioorg. Med. Chem., 18, 282-291.
[Ruggiero 2014] Ruggiero, M.; Kerff, F.; Herman, R.; Sapunaric, F.; Galleni, M.; Gutkind, G.; Charlier, P.; Sauvage, E.; Power, P. Crystal structure of the extended-spectrum beta-lactamase PER-2 and insights into the role of specific residues in the interaction with beta-lactams and beta-lactamase inhibitors (2014), Antimicrob. Agents Chemother., 58, 5994-6002.
[Borgianni 2015] Borgianni, L.; De Luca, F.; Thaller, M.C.; Chong, Y.; Rossolini, G.M.; Docquier, J.D. Biochemical characterization of the POM-1 metallo-beta-lactamase from Pseudomonas otitidis (2015), Antimicrob. Agents Chemother., 59, 1755-1758.
[Chow 2013] Chow, C.; Xu, H.; Blanchard, J.S. Kinetic characterization of hydrolysis of nitrocefin, cefoxitin, and meropenem by beta-lactamase from Mycobacterium tuberculosis (2013), Biochemistry, 52, 4097-4104.
[Hazra 2014] Hazra, S.; Xu, H.; Blanchard, J.S. Tebipenem, a new carbapenem antibiotic, is a slow substrate that inhibits the beta-lactamase from Mycobacterium tuberculosis (2014), Biochemistry, 53, 3671-3678.
[Stewart 2015] Stewart, N.K.; Smith, C.A.; Frase, H.; Black, D.J.; Vakulenko, S.B. Kinetic and structural requirements for carbapenemase activity in GES-type beta-lactamases (2015), Biochemistry, 54, 588-597.
[Papp-Wallace 2014] Papp-Wallace, K.M.; Mallo, S.; Bethel, C.R.; Taracila, M.A.; Hujer, A.M.; Fernandez, A.; Gatta, J.A.; Smith, K.M.; Xu, Y.; Page, M.G.; Desarbre, E.; Bou, G.; Bonomo, R.A. A kinetic analysis of the inhibition of FOX-4 beta-lactamase, a plasmid-mediated AmpC cephalosporinase, by monocyclic beta-lactams and carbapenems (2014), J. Antimicrob. Chemother., 69, 682-690.
[Kristiansen 2015] Kristiansen, A.; Grgic, M.; Altermark, B.; Leiros, I. Properties and distribution of a metallo-beta-lactamase (ALI-1) from the fish pathogen Aliivibrio salmonicida LFI1238 (2015), J. Antimicrob. Chemother., 70, 766-772.
[Che 2014] Che, T.; Bethel, C.R.; Pusztai-Carey, M.; Bonomo, R.A.; Carey, P.R. The different inhibition mechanisms of OXA-1 and OXA-24 beta-lactamases are determined by the stability of active site carboxylated lysine (2014), J. Biol. Chem., 289, 6152-6164.
[Cha 2016] Cha, S.S.; An, Y.J. Crystal structure of EstSRT1, a family VIII carboxylesterase displaying hydrolytic activity toward oxyimino cephalosporins (2016), Biochem. Biophys. Res. Commun., 478, 818-824 .
[Kumar 2018] Kumar, G.; Biswal, S.; Nathan, S.; Ghosh, A.S. Glutamate residues at positions 162 and 164 influence the beta-lactamase activity of SHV-14 obtained from Klebsiella pneumoniae (2018), FEMS Microbiol. Lett., 365, fnx259 .
[Kumar 2019] Kumar, G.; Issa, B.; Biswal, S.; Jain, D.; Bhattacharjee, A.; Ghosh, A.S. Glutamic acid at position 152 and serine at position 191 are the key residues required for the metallo-beta-lactamase activity of NDM-7 (2019), Int. J. Antimicrob. Agents, 55, 105824 .
[Wei 2015] Wei, D.D.; Wan, L.G.; Yu, Y.; Xu, Q.F.; Deng, Q.; Cao, X.W.; Liu, Y. Characterization of extended-spectrum beta-lactamase, carbapenemase, and plasmid quinolone determinants in Klebsiella pneumoniae isolates carrying distinct types of 16S rRNA methylase genes, and their association with mobile genetic elements (2015), Microb. Drug Resist., 21, 186-193 .
[Bansal 2017] Bansal, A.; Kar, D.; Pandey, S.D.; Matcha, A.; Kumar, N.G.; Nathan, S.; Ghosh, A.S. A tyrosine residue along with a glutamic acid of the omega-like loop governs the beta-lactamase activity of MSMEG_4455 in Mycobacterium smegmatis (2017), Protein J., 36, 220-227 .